N-acetylmuramate degradation in Prochlorococcus marinus (strain NATL2A)

Class: Amino-sugar metabolism

Member: N-acetylmuramic acid 6-phosphate etherase, gene murQ (PMN2A_0315), UniProt Q46L21, EC 4.2.1.126
  N-acetyl-D-muramate 6-phosphate + H2O = N-acetyl-D-glucosamine 6-phosphate + (R)-lactate [RHEA:26410]
  Evidence for the pathway: by sequence model
